Pathway figure: Tagitinin C induces ferroptosis through PERK-Nrf2-HO-1 signaling pathway in colorectal cancer cells
Paper: Tagitinin C induces ferroptosis through PERK-Nrf2-HO-1 signaling pathway in colorectal cancer cells. Ruiran Wei, et al. Int J Biol Sci. 2021;17(11):2703-2717. PMC8326123, F8
Text mining of the figure suggests these Homo sapiens genes: GTF2H1, SQSTM1, KHDRBS1, NUP62, DCTN4, KEAP1, EIF2AK3, GABPA, NFE2L2, HMOX1

Caption: A proposed model showing that tagitinin C induces ferroptosis in HCT116 cells.
